Ces2c, carboxylesterase 2C (Mus musculus)

Lipid-related gene in the LIPID MAPS Proteome Database (LMP005147). Gene ID 234671. UniProt Q91WG0.

Synonyms: ACH M1; CES 2; Ces2; ces2A3
Alternate names: acylcarnitine hydrolase; carboxylesterase 2; carboxylesterase ML3; acylcarnitine hydrolase M1; peroxisome proliferator-inducible acylcarnitine hydrolase
Map Location: 8 D3 8
EC Number: 3.1.1.28
Summary: This gene encodes a member of the carboxylesterase large family. The family members are responsible for the hydrolysis or transesterification of various xenobiotics, such as cocaine and heroin, and endogenous substrates with ester, thioester, or amide bonds. They may participate in fatty acyl and cholesterol ester metabolism, and may play a role in the blood-brain barrier system. The protein encoded by this gene is the major intestinal enzyme and functions in intestine drug clearance. The transcription of this gene is regulated by several factors including HNF-4alpha (hepatocyte nuclear factor-4alpha), Sp1 (specificity protein 1), Sp3 and USF1 (upstream stimulatory factor 1). The expression and activity of this gene is age-related but independent of growth hormone level. This gene is clustered with several family members including a few of pseudogenes and Ces5 on chromosome 8.[provided by RefSeq, Jun 2010]
Biophysicochemical Properties: Kinetic parameters: KM=98.8 uM for palmitoyl-dl-carnitine; KM=392 uM for p-nitrophenylacetate; Vmax=1.67 umol/min/mg enzyme with palmitoyl-dl-carnitine; Vmax=353 umol/min/mg enzyme with p-nitrophenylacetate;
Catalytic Activity: O-acylcarnitine + H(2)O = a fatty acid + L- carnitine. {ECO:0000269 PubMed:12859986}.
Function: Hydrolase with high activity towards palmitoylcarnitine. Is also active with p-nitrophenylacetate and alpha- naphthylacetate. {ECO:0000269 PubMed:12859986}.
Induction: Up-regulated in liver by di-(2-ethylhexyl)phtalate (DEHP). {ECO:0000269 PubMed:12859986}.
Similarity: Belongs to the type-B carboxylesterase/lipase family. {ECO:0000305}.
Subcellular Location: Microsome {ECO:0000269 PubMed:12859986}. Endoplasmic reticulum {ECO:0000305}.
Tissue Specificity: Detected in liver (at protein level). {ECO:0000269 PubMed:12859986}.
KEGG pathways: Drug metabolism - other enzymes
GO function: acylcarnitine hydrolase activity (IDA); carboxylic ester hydrolase activity (IBA)
GO process: metabolic process (IDA)
GO component: endoplasmic reticulum (IEA); intracellular membrane-bounded organelle (IDA)
Domains: Alpha/Beta hydrolase fold; Carboxylesterase, type B; Carboxylesterase type B, active site; Carboxylesterase type B, conserved site